Network: Mutation-inactivated OPTN to PINK-Parkin-mediated autophagosome formation
KEGG network element N01138, Homo sapiens
Type: Variant

## Definition
PINK1 -> PRKN -> (CISD1,CISD2,FAF2,FKBP8,TOMM70,HK1) // OPTN*

## Steps
1) PINK1 activates PRKN.
2) PRKN activates (CISD1,CISD2,FAF2,FKBP8,TOMM70,HK1).
3) (CISD1,CISD2,FAF2,FKBP8,TOMM70,HK1) has lost its interaction with OPTN*.

## Variants
- 10133v1 (OPTN*)  OPTN mutation

## Genes
- PINK1; PTEN induced kinase 1 (GeneID 65018)
- PRKN; parkin RBR E3 ubiquitin protein ligase (GeneID 5071)
- CISD1; CDGSH iron sulfur domain 1 (GeneID 55847)
- CISD2; CDGSH iron sulfur domain 2 (GeneID 493856)
- FAF2; Fas associated factor family member 2 (GeneID 23197)
- FKBP8; FKBP prolyl isomerase 8 (GeneID 23770)
- TOMM70; translocase of outer mitochondrial membrane 70 (GeneID 9868)
- HK1; hexokinase 1 (GeneID 3098)
- OPTN; optineurin (GeneID 10133)

## Network maps
- Amyotrophic lateral sclerosis (nt06464)
- Pathways of neurodegeneration (nt06466)

## Pathways
- Amyotrophic lateral sclerosis (hsa05014)

## Diseases
- Amyotrophic lateral sclerosis (ALS) (H00058)

## References
- Deng Z et al. Autophagy Receptors and Neurodegenerative Diseases. Trends Cell Biol 27:491-504 (2017) doi:10.1016/j.tcb.2017.01.001
- Menzies FM et al. Autophagy and Neurodegeneration: Pathogenic Mechanisms and Therapeutic Opportunities. Neuron 93:1015-1034 (2017) doi:10.1016/j.neuron.2017.01.022
- Moore AS and Holzbaur EL. Dynamic recruitment and activation of ALS-associated TBK1 with its target optineurin are required for efficient mitophagy. Proc Natl Acad Sci U S A 113:E3349-58 (2016) doi:10.1073/pnas.1523810113
- Markovinovic A et al. Optineurin in amyotrophic lateral sclerosis: Multifunctional adaptor protein at the crossroads of different neuroprotective mechanisms. Prog Neurobiol 154:1-20 (2017) doi:10.1016/j.pneurobio.2017.04.005
